Ortholog: sulfite dehydrogenase (cytochrome) subunit B
KEGG ortholog K00386
Symbol: sorB
EC: 1.8.2.1

[Reactions catalysed]
  Sulfite + H2O + 2 Ferricytochrome c <=> Sulfate + 2 Ferrocytochrome c + 2 H+ (R00528)

[Pathways]
  Sulfur metabolism (map00920)
  Metabolic pathways (map01100)
  Microbial metabolism in diverse environments (map01120)

[Functional classification]
  Enzymes > 1. Oxidoreductases > 1.8  Acting on a sulfur group of donors > 1.8.2  With a cytochrome as acceptor > 1.8.2.1  sulfite dehydrogenase (cytochrome)

[Cross-references]
  GO: 0050310

[References]
  Kappler U et al. Sulfite:Cytochrome c oxidoreductase from Thiobacillus novellus. Purification, characterization, and molecular biology of a heterodimeric member of the sulfite  oxidase family. J Biol Chem 275:13202-12 (2000) doi:10.1074/jbc.275.18.13202
